microRNA: hsa-miR-548as-3p
Species: Homo sapiens
Database: miRTarBase
Content: experimentally tested microRNA to target interactions; genes are those of the organism named

Weak evidence from HITS-CLIP, PMID 19536157 (8):
NCKAP1 RWDD2A KLHL30 GTF2F2 PPP1CB NEGR1 MYOCD CACFD1

Weak evidence from HITS-CLIP, PMID 21572407 (2):
- CDC6 (cell division cycle 6)
- GK5 (glycerol kinase 5)

Weak evidence from HITS-CLIP, PMID 23313552 (14):
- AJAP1 (adherens junctions associated protein 1)
- C1GALT1 (core 1 synthase, glycoprotein-N-acetylgalactosamine 3-beta-galactosyltransferase 1)
- CEMIP2 (cell migration inducing hyaluronidase 2)
- DYRK2 (dual specificity tyrosine phosphorylation regulated kinase 2)
- GLRX2 (glutaredoxin 2)
- GPR157 (G protein-coupled receptor 157)
- LHX4 (LIM homeobox 4)
- NDUFA5 (NADH:ubiquinone oxidoreductase subunit A5)
- NEO1 (neogenin 1)
- NRIP1 (nuclear receptor interacting protein 1)
- NUDT7 (nudix hydrolase 7)
- SNX2 (sorting nexin 2)
- SOD2 (superoxide dismutase 2)
- ZNF99 (zinc finger protein 99)

Weak evidence from HITS-CLIP, PMID 23824327 (36):
- PCMTD2 (protein-L-isoaspartate (D-aspartate) O-methyltransferase domain containing 2)
- NRXN1 (neurexin 1)
- LCOR (ligand dependent nuclear receptor corepressor)
- ARF6 (ARF GTPase 6)
- SLC2A4 (solute carrier family 2 member 4)
- ZNF665 (zinc finger protein 665)
- PRRG3 (proline rich and Gla domain 3)
- PTK6 (protein tyrosine kinase 6)
- MBOAT2 (membrane bound glycerophospholipid O-acyltransferase 2)
- CTNNA3 (catenin alpha 3)
- ARID4A (AT-rich interaction domain 4A)
- PTEN (phosphatase and tensin homolog)
- NPAS3 (neuronal PAS domain protein 3)
- PRRC2B (proline rich coiled-coil 2B)
- PTGR3 (prostaglandin reductase 3)
- FAM151B (family with sequence similarity 151 member B)
- CERT1 (ceramide transporter 1)
- MYOZ3 (myozenin 3)
- JAK2 (Janus kinase 2)
- EXOSC6 (exosome component 6)
- XKR4 (XK related 4)
- USF3 (upstream transcription factor family member 3)
- ARL4C (ARF like GTPase 4C)
- RNF2 (ring finger protein 2)
- SLC1A2 (solute carrier family 1 member 2)
- MARCHF2 (membrane associated ring-CH-type finger 2)
- TCEAL4 (transcription elongation factor A like 4)
- NUDT21 (nudix hydrolase 21)
- FZD10 (frizzled class receptor 10)
- AAGAB (alpha and gamma adaptin binding protein)
- BRPF3 (bromodomain and PHD finger containing 3)
- MMS22L (MMS22 like, DNA repair protein)
- ANGPTL2 (angiopoietin like 2)
- MAP3K9 (mitogen-activated protein kinase kinase kinase 9)
- GJD2 (gap junction protein delta 2)
- MAX (MYC associated transcriptional regulator X)

Weak evidence from HITS-CLIP, PMID 28735896 (1):
AFF2

Weak evidence from PAR-CLIP, PMID 20371350 (11):
PRELID3B, CADM2, MIDN, RFX1, ANP32E, ATF7IP, SLC24A4, CDKN2AIP, ACOT9, CBX3, KLHL15

Weak evidence from PAR-CLIP, PMID 21572407 (14):
ETS2, HNRNPA1, PLEKHA3, LEPROT, PURB, HDGFL2, FEM1A, SLC29A1, TNRC6C, SLC6A6, HSBP1, TFAP2C, TFAP4, ROBO1

Weak evidence from PAR-CLIP, PMID 22012620 (22):
KLF2, TBC1D22B, CLASP1, TMX3, CBX7, C3orf36, KDR, HNRNPD, MTHFD2, PLEKHM2, EXOC8, ARHGAP15, RNF20, FSIP2, CD59, SEL1L, ZNF431, ATRNL1, SULT1B1, ITPKB, TNKS2, ANGEL2

Weak evidence from PAR-CLIP, PMID 22100165 (8):
- INO80C (INO80 complex subunit C)
- CRIPT (CXXC repeat containing interactor of PDZ3 domain)
- TMEM9B (TMEM9 domain family member B)
- OR2A4 (olfactory receptor family 2 subfamily A member 4)
- ARL5B (ARF like GTPase 5B)
- WNK3 (WNK lysine deficient protein kinase 3)
- SOX3 (SRY-box transcription factor 3)
- EXOC2 (exocyst complex component 2)

Weak evidence from PAR-CLIP, PMID 22291592 (3):
- CDK1 (cyclin dependent kinase 1)
- SF1 (splicing factor 1)
- DYRK1B (dual specificity tyrosine phosphorylation regulated kinase 1B)

Weak evidence from PAR-CLIP, PMID 23446348 (13):
COX6B1, FBXL13, ID4, KIF23, MIER3, ONECUT3, PCGF2, PNISR, PPP3R1, PPP6C, RNF11, RPP14, SON

Weak evidence from PAR-CLIP, PMID 23592263 (22):
- RCE1 (Ras converting CAAX endopeptidase 1)
- CTTN (cortactin)
- YPEL2 (yippee like 2)
- NUDT19 (nudix hydrolase 19)
- MAT2A (methionine adenosyltransferase 2A)
- IGF1R (insulin like growth factor 1 receptor)
- EIF1AX (eukaryotic translation initiation factor 1A X-linked)
- COL12A1 (collagen type XII alpha 1 chain)
- BZW1 (basic leucine zipper and W2 domains 1)
- HSPA6 (heat shock protein family A (Hsp70) member 6)
- SLC38A9 (solute carrier family 38 member 9)
- SF3A1 (splicing factor 3a subunit 1)
- SDC4 (syndecan 4)
- ZNF101 (zinc finger protein 101)
- CITED2 (Cbp/p300 interacting transactivator with ED-rich tail 2)
- TAF13 (TATA-box binding protein associated factor 13)
- HMGN2 (high mobility group nucleosomal binding domain 2)
- SFT2D2 (SFT2 domain containing 2)
- CEP120 (centrosomal protein 120)
- PDIA6 (protein disulfide isomerase family A member 6)
- BCAN (brevican)
- ZNF385A (zinc finger protein 385A)

Weak evidence from PAR-CLIP, PMID 23708386 (1):
TRIM24

Weak evidence from PAR-CLIP, PMID 24398324 (1):
- CHD4 (chromodomain helicase DNA binding protein 4)

Weak evidence from PAR-CLIP, PMID 26701625 (2):
E2F6, AGAP1

Weak evidence from PAR-CLIP, PMID 27292025 (15):
- SAMD5 (sterile alpha motif domain containing 5)
- TMEM154 (transmembrane protein 154)
- RBM48 (RNA binding motif protein 48)
- C1GALT1C1 (C1GALT1 specific chaperone 1)
- RIPPLY3 (ripply transcriptional repressor 3)
- PPP2CA (protein phosphatase 2 catalytic subunit alpha)
- GSR (glutathione-disulfide reductase)
- RMDN1 (regulator of microtubule dynamics 1)
- CTH (cystathionine gamma-lyase)
- SLC48A1 (solute carrier family 48 member 1)
- GEMIN6 (gem nuclear organelle associated protein 6)
- OTULIN (OTU deubiquitinase with linear linkage specificity)
- EPCIP-AS1 (EPCIP antisense RNA 1)
- MDM4 (MDM4 regulator of p53)
- SRP19 (signal recognition particle 19)
